Wnt myofibroblastic activation of hepatic stellate cells
Organism: Rattus norvegicus. WikiPathways WP3649.
Classified as: signaling pathway; liver cirrhosis; hepatic stellate cell

This pathway is modeled after figure 5 from Kweon et al. The WNT signaling pathway activates Beta-catenin which inhibits serine and cysteine proteases. This inhibition  of these proteins increases MeCP2 stability and induces epigenetic repression of Ppar-y leading to hepatic stellate cell myofibroblastic activation causing liver fibrosis which can lead to liver cirrhosis.

Interactions (the order is not curated; it follows the arrows of the diagram):
1. Wnt-3a (Wnt3a) -> Beta-Catenin (Ctnnb1) (inhibited by FJ9)
2. Beta-Catenin (Ctnnb1) -| Ser/Cys Peptidases
3. Ser/Cys Peptidases -| MeCP2
4. MeCP2 -| Ppar-y (Pparg)
5. Ppar-y (Pparg) -| Hepatic stellate cells activation
6. DPI -| Beta-Catenin (Ctnnb1)
7. Leupeptin -| Ser/Cys Peptidases

Genes and proteins (4): Pparg, Wnt3a, Mecp2, Ctnnb1

Metabolites: Leupeptin, FJ9, DPI

Diagram labels: Epigenetic Repression
Notes on components:
- FJ9: Small molecule inhibitor, see article for more information. Identifier not found
References:
- Kweon SM et al. (2016) Wnt Pathway Stabilizes MeCP2 Protein to Repress PPAR-γ in Activation of Hepatic Stellate Cells. PLoS One. PMID 27214381